Pathway figure: Proposed pathway for tunicamycin biosynthesis
Paper: Analysis of the Tunicamycin Biosynthetic Gene Cluster of Streptomyces chartreusis Reveals New Insights into Tunicamycin Production and Immunity. David Widdick, et al. Antimicrob Agents Chemother. 2018 Aug;62(8):e00130-18. PMC6105854, F7

Caption: Proposed pathway for tunicamycin biosynthesis. tun gene products essential for tunicamycin production are circled in red and nonessential proteins in green.
